Organism: Mus musculus
Assembly: Heterotetramer

Components:
1. Cul4b (Cullin-4B, UniProt A2A432), 1 copy
2. Rbx1 (E3 ubiquitin-protein ligase RBX1, UniProt P62878), 1 copy
3. Ddb1 (DNA damage-binding protein 1, UniProt Q3U1J4), 1 copy
4. Ddb2 (DNA damage-binding protein 2, UniProt Q99J79), 1 copy

EC: 2.3.2.27
Evidence: biological system reconstruction evidence by experimental evidence from mixed species used in manual assertion (ECO:0005543)
References: PMID 22118460

Complex: CRL4-DDB2 E3 ubiquitin ligase complex, CUL4B variant
Complex Portal accession: CPX-651
Also called: CUL4-DDB-ROC1 complex; CUL4-DDB-RBX1 complex

E3 ubiquitin ligase which catalyzes the transfer of ubiquitin from an E2 enzyme to a substrate bound to a substrate receptor Ddb2. The complex recognises UV-induced cyclobutane pyrimidine dimers in chromatin and facilitates nucleotide excision repair. Ubiquitinates XPC (P51612), histones and other chromatin-associated proteins located within approximately 100 A around the DNA lesion. Ubiquitination of histones may facilitate their removal from the nucleosome and promote subsequent DNA repair. Involved in Xeroderma pigmentosum and other solar photosensitivity related diseases. Inactivated by the binding of the COP9 signalosome which is overcome by substrate binding to the DDB2 subunit.

Properties: The cullin protein (CUL4A/B) acts as an assembly factor that provides a scaffold for assembly of a RING box–domain protein (RBX1), the adaptor protein (DDB1) and a substrate receptor known as a DCAFs (DDB1 and Cullin4-Associated Factor) recruited by Ddb1 which in turn recognize specific substrate proteins for ubiquitination. Ddb1 uses one of its three beta-propeller domains to anchor to the N-terminal region of CUL4 whilst the other two form an interwoven double-propeller U-shaped fold which provide a binding surface for DCAF proteins.

Gene Ontology: Cul4A-RING E3 ubiquitin ligase complex (GO:0031464); nucleus (GO:0005634); ubiquitin binding (GO:0043130); cellular response to DNA damage stimulus (GO:0006974); cellular response to UV (GO:0034644); ubiquitin protein ligase activity (GO:0061630); damaged DNA binding (GO:0003684)